MNXR115535: insulysin

Reaction: an insulysin substrate (MNXM1089768) + H2O (WATER) = 2 H(+) (MNXM1) + 2 C-terminal proteinogenic amino-acid residue (MNXM729060)
Mass and charge balanced.
Compounds:
- an insulysin substrate (MNXM1089768; metacycM:Insulysin-Substrates), C4H4N2O3*4, charge 0, SMILES [*]N[C@@H]([*])C(=O)N[C@@H]([*])C(=O)O[*]
- H2O (WATER; mnx:WATER), H2O, charge 0, SMILES [H]O[H]
- H(+) (MNXM1; mnx:PROTON), H, charge 1, SMILES [H+]
- C-terminal proteinogenic amino-acid residue (MNXM729060; chebi:90782), C2H2NO2*2, charge -1, SMILES [*]N[C@@H]([*])C(=O)[O-]
EC numbers: 3.4.24.56 (insulysin)

The same reaction in each source database:
- MetaCyc 3.4.24.56-RXN: an insulysin substrate + H2O => 2 a peptide + 2 H+
